Compound: Benzal chloride
KEGG compound C19165

[Properties]
  Formula: C7H6Cl2
  Exact mass: 159.9847
  Mol weight: 161.03

[Cross-references]
  CAS: 98-87-3
  PubChem: 124489837
  ChEBI: 82273
